# BBSome Complex (BBSome)
Organism: Homo sapiens
Source: TCDB, family

Members (10):
1. BBS1, BBS2, BBS4, BBS5, BBS7, BBS9, CCT4, DZIP1, PCM1, TTC8